Organism: Bos taurus (Bovine)

Member: Glutaryl-CoA dehydrogenase, mitochondrial, gene GCDH, UniProt Q2KHZ9, EC 1.3.8.6
  glutaryl-CoA + oxidized [electron-transfer flavoprotein] + 2 H(+) = (2E)-butenoyl-CoA + reduced [electron-transfer flavoprotein] + CO2 [RHEA:13389]
  Cofactors: FAD
  Location: Mitochondrion matrix
  Function: Catalyzes the oxidative decarboxylation of glutaryl-CoA to crotonyl-CoA and CO(2) in the degradative pathway of L-lysine, L-hydroxylysine, and L-tryptophan metabolism. It uses electron transfer flavoprotein as its electron acceptor (By similarity).

Pathway: lysine degradation (amino-acid metabolism) in Bos taurus (Bovine).
